HCK (Homo sapiens): relations recorded in NCI Pathway Interaction Database
The pairs below are inferred automatically from reactions and complexes. Any citations are for those, not for the pair itself.

HCK catalyses a step that follows the step catalysed by PIP5K1A [PMID 1374684, 1381348, 1708307, 2466336, 2833705, 7543144 and 149 more]; PIP5K1B [PMID 1374684, 1381348, 1708307, 2466336, 2833705, 7543144 and 152 more]; PIP5K1C [PMID 1374684, 1381348, 1708307, 2466336, 2833705, 7543144 and 152 more].